Reaction: S-adenosyl-L-homocysteine (MNXM1102167) + (S)-cis-N-methyltetrahydropalmatine (MNXM1378843) = S-adenosyl-L-methionine (MNXM1363767) + (S)-tetrahydropalmatine (MNXM3369)
Mass and charge balanced.
Compounds:
- S-adenosyl-L-homocysteine (MNXM1102167; chebi:57856), C14H20N6O5S, charge 0, SMILES NC1=NC=NC2=C1N=CN2[C@@H]1O[C@H](CSCC[C@H]([NH3+])C(=O)[O-])[C@@H](O)[C@H]1O
- (S)-cis-N-methyltetrahydropalmatine (MNXM1378843; chebi:194514), C22H28NO4, charge 1, SMILES COC1=CC2=C(C=C1OC)[C@@H]1CC3=CC=C(OC)C(OC)=C3C[N@+]1(C)CC2
- S-adenosyl-L-methionine (MNXM1363767; chebi:59789), C15H23N6O5S, charge 1, SMILES C[S+](CC[C@H]([NH3+])C(=O)[O-])C[C@H]1O[C@@H](N2C=NC3=C2N=CN=C3N)[C@H](O)[C@@H]1O
- (S)-tetrahydropalmatine (MNXM3369; chebi:16563), C21H25NO4, charge 0, SMILES COC1=CC2=C(C=C1OC)[C@@H]1CC3=CC=C(OC)C(OC)=C3CN1CC2

The same reaction in each source database:
- MetaCyc: S-adenosyl-L-methionine + (S)-tetrahydropalmatine => S-adenosyl-L-homocysteine + (S)-cis-N-methyltetrahydropalmatine
- Rhea: (S)-tetrahydropalmatine + S-adenosyl-L-methionine = (S)-cis-N-methyltetrahydropalmatine + S-adenosyl-L-homocysteine

Names: (S)-tetrahydroprotoberberine N-methyltransferase
EC numbers: 2.1.1.122 ((S)-tetrahydroprotoberberine N-methyltransferase)
Source identifiers: MetaCyc RXN-23319, Rhea 76047
MetaNetX MNXR202393
